Pathway: riboflavin biosynthesis
Organism: Renibacterium salmoninarum (strain ATCC 33209 / DSM 20767 / JCM 11484 / NBRC 15589 / NCIMB 2235)

Class: Cofactor biosynthesis

Sub-pathway: riboflavin from 2-hydroxy-3-oxobutyl phosphate and 5-amino-6-(D-ribitylamino)uracil
Step 1 of 2: 6,7-dimethyl-8-ribityllumazine synthase, gene ribH (RSal33209_2344), UniProt A9WR65, EC 2.5.1.78
  (2S)-2-hydroxy-3-oxobutyl phosphate + 5-amino-6-(D-ribitylamino)uracil = 6,7-dimethyl-8-(1-D-ribityl)lumazine + phosphate + 2 H2O + H(+) [RHEA:26152]
  Evidence for the pathway: by sequence model
